Curated chemical-gene interactions, Comparative Toxicogenomics Database
Organism: Mus musculus

Interactions in context:
- [the compound co-treated with Lipopolysaccharides] results in increased expression of PTGS2 (PMID 19528508)

Compound: 4,4'-dihydroxybiphenyl (MeSH C027439)
